Slc37a2, solute carrier family 37 (glucose-6-phosphate transporter), member 2 (Macaca mulatta)

Lipid-related gene in the LIPID MAPS Proteome Database (LMP013599). Gene ID 500973. UniProt D3ZS16.

Synonyms: RGD1564160;
Alternate names: sugar phosphate exchanger 2; solute carrier family 37 (glycerol-3-phosphate transporter), member 2;
Map Location: 8q21
Domains: Major facilitator superfamily; Major facilitator superfamily domain; Sugar phosphate transporter